Text mining of the figure suggests these Homo sapiens genes: NBL1, NOS1, NOS2, NOS3, DECR1, BRCA2, FANCD2, PSEN1, FAM20C, SEMA6A

Caption: Nitric oxide (NO) is generated by nitric oxide synthases (NOS), which convert L-arginine and oxygen in the presence of essential cofactors [e.g., NADPH, flavin adenine dinucleotide (FAD), tetrahydrobiopterin (BH4), haem, and calmodulin], producing L-citrulline as a by-product. Alternatively, dietary nitrate, found in leafy greens and beetroot, can contribute to NO formation through its reduction to nitrite (NO2−) by oral bacteria (a rapid pathway) and xanthine oxidase (a slower pathway), which can be converted to NO via acidic reduction in the stomach or via various systemic nitrite reductases. This pathway is reversible hence the dashed arrows. The concentration of NO is relevant to its effects; while NO may be neuroprotective, high concentrations could contribute to oxidative and nitrosative stress when dysregulated. Although beetroots antioxidants may counteract this as discussed later
Paper: Can Beetroot (Beta vulgaris) Support Brain Health? A Perspective Review on Alzheimer’s Disease. Rachel Kimble, et al. Nutrients. 2025 Dec;17(23). PMC12693808, F2
Pathway figure: Nitric oxide (NO) is generated by nitric oxide synthases (NOS), which convert L-arginine and oxygen in the presence of essential cofactors [e
